Reaction: 2 oxidized [2Fe-2S]-[ferredoxin] (MNXM1089881) + (9Z)-octadecenoyl-[ACP] (MNXM1091335) + 2 H2O (WATER) = 2 reduced [2Fe-2S]-[ferredoxin] (MNXM1089882) + octadecanoyl-[ACP] (MNXM1091266) + O2 (MNXM735438)
Not balanced or not checked.

The same reaction in each source database:
- Rhea: octadecanoyl-[ACP] + 2 reduced [2Fe-2S]-[ferredoxin] + O2 + 2 H(+) = (9Z)-octadecenoyl-[ACP] + 2 oxidized [2Fe-2S]-[ferredoxin] + 2 H2O

Names: stearoyl-[acyl-carrier-protein] 9-desaturase
EC numbers: 1.14.19.2 (stearoyl-[acyl-carrier-protein] 9-desaturase)
Source identifiers: Rhea 11776
MetaNetX MNXR165488
